EC 1.8.1.8: protein-disulfide reductase

Reaction catalysed:
- [protein]-dithiol + NAD(+) = [protein]-disulfide + NADH + H(+)
- [protein]-dithiol + NADP(+) = [protein]-disulfide + NADPH + H(+)
Other names: disulfide reductase; insulin-glutathione transhydrogenase; protein disulfide reductase
Comments:
- Formerly EC 1.6.4.4.
Class: Oxidoreductases (EC 1.-.-.-) > Acting on a sulfur group of donors (EC 1.8.-.-) > With NAD(+) or NADP(+) as acceptor (EC 1.8.1.-)
Rhea reactions: [protein]-dithiol + NAD(+) = [protein]-disulfide + NADH + H(+) (RHEA:18749); [protein]-dithiol + NADP(+) = [protein]-disulfide + NADPH + H(+) (RHEA:18753)

Swiss-Prot proteins (64 in 56 organisms):
- Actinobacillus pleuropneumoniae serotype 5b (strain L20): dsbD (A3N207)
- Arabidopsis thaliana (Mouse-ear cress): At1g60420 (O80763), At4g31240 (Q8VZQ0)
- Bos taurus (Bovine): NXN (A6QLU8)
- Campylobacter jejuni (strain RM1221): dsbD (Q5HVG7)
- Campylobacter jejuni subsp. jejuni serotype O:2 (strain ATCC 700819 / NCTC 11168): dsbD (Q9PHR3)
- Citrobacter koseri (strain ATCC BAA-895 / CDC 4225-83 / SGSC4696): dsbD (A8AMR4)
- Colwellia psychrerythraea (strain 34H / ATCC BAA-681) (Vibrio psychroerythus): dsbD (Q487R3)
- Cronobacter sakazakii (strain ATCC BAA-894) (Enterobacter sakazakii): dsbD (A7MMC7)
- Danio rerio (Zebrafish) (Brachydanio rerio): nxn (Q503L9)
- Escherichia coli (strain K12): dsbD (P36655), trxC (P0AGG4)
- Escherichia coli (strain UTI89 / UPEC): dsbD (Q1R3C4)
- Escherichia coli O157:H7: dsbD (P58162), trxC (P0AGG6)
- Escherichia coli O6:H1 (strain CFT073 / ATCC 700928 / UPEC): dsbD (Q8CVH5), trxC (P0AGG5)
- Escherichia coli O6:K15:H31 (strain 536 / UPEC): dsbD (Q0T9Q5)
- Haemophilus ducreyi (strain 35000HP / ATCC 700724): dsbD (Q7VMZ4)
- Haemophilus influenzae (strain 86-028NP): dsbD (Q4QM23)
- Haemophilus influenzae (strain ATCC 51907 / DSM 11121 / KW20 / Rd): dsbD (P44919)
- Haemophilus influenzae (strain PittEE): dsbD (A5UDI9)
- Haemophilus influenzae (strain PittGG): dsbD (A5UI29)
- Homo sapiens (Human): NXN (Q6DKJ4)
- Idiomarina loihiensis (strain ATCC BAA-735 / DSM 15497 / L2-TR): dsbD (Q5QVU3)
- Klebsiella pneumoniae subsp. pneumoniae (strain ATCC 700721 / MGH 78578): dsbD (A6TH46)
- Mus musculus (Mouse): Nxn (P97346)
- Neisseria meningitidis serogroup A / serotype 4A (strain DSM 15465 / Z2491): dsbD (Q9JTL9)
- Neisseria meningitidis serogroup B (strain ATCC BAA-335 / MC58): dsbD (Q9JYM0)
- Oryza sativa subsp. japonica (Rice): Os03g0405500 (Q7Y0E8), Os03g0405900 (Q7Y0F2), Os01g0794400 (Q0JIL1), Os04g0608600 (Q7XPE8)
- Pasteurella multocida (strain Pm70): dsbD (Q9CP40)
- Pectobacterium atrosepticum (strain SCRI 1043 / ATCC BAA-672) (Erwinia carotovora subsp. atroseptica): dsbD (Q6D9J6)
- Photorhabdus laumondii subsp. laumondii (strain DSM 15139 / CIP 105565 / TT01) (Photorhabdus luminescens subsp. laumondii): dsbD (Q7MZX2)
- Pseudoalteromonas atlantica (strain T6c / ATCC BAA-1087): dsbD (Q15ZS2)
- Pseudomonas aeruginosa (strain ATCC 15692 / DSM 22644 / CIP 104116 / JCM 14847 / LMG 12228 / 1C / PRS 101 / PAO1): dsbD1 (Q9HUW5), dsbD2 (Q9I104)
- Pseudomonas fluorescens (strain ATCC BAA-477 / NRRL B-23932 / Pf-5): dsbD (Q4K909)
- Pseudomonas sp. (strain JR1 / K1): dsbD (Q9KJZ3)
- Ralstonia nicotianae (strain ATCC BAA-1114 / GMI1000) (Ralstonia solanacearum): dsbD (Q8XV41)
- Salmonella choleraesuis (strain SC-B67): dsbD (Q57GQ5)
- Salmonella paratyphi A (strain ATCC 9150 / SARB42): dsbD (Q5PIQ0)
- Salmonella typhi: dsbD (Q8Z1A8)
- Salmonella typhimurium (strain LT2 / SGSC1412 / ATCC 700720): dsbD (Q8ZKC3)
- Shigella boydii serotype 4 (strain Sb227): dsbD (Q31T72)
- Shigella dysenteriae serotype 1 (strain Sd197): dsbD (Q328D2)
- Shigella flexneri: trxC (P0AGG7)
- Shigella flexneri serotype 5b (strain 8401): dsbD (Q0SXE3)
- Shigella sonnei (strain Ss046): dsbD (Q3YUK4)
- Sodalis glossinidius (strain morsitans): dsbD (Q2NW99)
- Tatumella citrea (Pantoea citrea): dsbD (Q9XDB2)
- Vibrio cholerae serotype O1 (strain ATCC 39315 / El Tor Inaba N16961): dsbD (Q9KNN1)
- Vibrio parahaemolyticus serotype O3:K6 (strain RIMD 2210633): dsbD (Q87KW0)
- Vibrio vulnificus (strain CMCP6): dsbD (Q8DCZ0)
- Vibrio vulnificus (strain YJ016): dsbD (Q7MGV6)
- Xenopus laevis (African clawed frog): nxn (Q6GM16)
- Yersinia enterocolitica serotype O:8 / biotype 1B (strain NCTC 13174 / 8081): dsbD (A1JIN7)
- Yersinia pestis: dsbD (Q8ZIY9)
- Yersinia pestis (strain Pestoides F): dsbD (A4TRR6)
- Yersinia pestis bv. Antiqua (strain Antiqua): dsbD (Q1C0X4)
- Yersinia pestis bv. Antiqua (strain Nepal516): dsbD (Q1CEC8)
- Yersinia pseudotuberculosis serotype I (strain IP32953): dsbD (Q66FE1)
